Reaction catalysed:
- 2-(acetamidomethylene)succinate + 2 H2O + H(+) = succinate semialdehyde + acetate + NH4(+) + CO2
Rhea reactions: 2-(acetamidomethylene)succinate + 2 H2O + H(+) = succinate semialdehyde + acetate + NH4(+) + CO2 (RHEA:10432)
Pathways recorded on its proteins:
- Cofactor degradation; B6 vitamer degradation (1)

Swiss-Prot proteins (1 in 1 organisms):
- Mesorhizobium japonicum (strain LMG 29417 / CECT 9101 / MAFF 303099) (Mesorhizobium loti (strain MAFF 303099)): mlr6787 (Q988D4)

This is EC 3.5.1.29, 2-(acetamidomethylene)succinate hydrolase.
Class: Hydrolases (EC 3.-.-.-) > Acting on carbon-nitrogen bonds, other than peptide bonds (EC 3.5.-.-) > In linear amides (EC 3.5.1.-)
Comments:
- Involved in the degradation of pyridoxine in Pseudomonas.
